FZD6 (Homo sapiens): relations recorded in Comparative Toxicogenomics Database
Gene-to-gene relations here were derived automatically, often by joining two papers through a shared chemical. They need not mean that one gene acts on the other.

FZD6 has its expression controlled by MIR101-1 [PMID 28726637].
FZD6 is affected by FR900359 [PMID 37730182]; Glyphosate [PMID 31295307]; N-methyl-4-phenylpyridinium [PMID 24810058]; aflatoxin B1 [PMID 20106945, 25378103, 27153756]; all-trans-retinoic acid [PMID 21934132]; aristolochic acid A [PMID 33212167]; benzo[a]pyrene [PMID 27901495]; benzo[a]pyrene diol epoxide I [PMID 19150397, 20018196]; bisphenol A [PMID 33376534]; bleomycin A2; caffeine [PMID 35688186]; carbamazepine [PMID 24752500]; coumarin [PMID 35688186]; cyclosporin A [PMID 27989131]; diclofenac [PMID 24752500]; dicrotophos [PMID 28302478]; doxorubicin [PMID 29803840]; entinostat [PMID 27188386]; hydrogen peroxide [PMID 20044591]; iron dichloride [PMID 35984750]; lithium chloride [PMID 20069066]; methylmercury chloride [PMID 28001369]; mifepristone [PMID 17584828]; nickel sulfate [PMID 22714537]; potassium chromate [PMID 22714537].
FZD6 is affected by raloxifene hydrochloride [PMID 14699072]; silver molecular entity [PMID 29703973]; sodium arsenite [PMID 28589171]; tamoxifen [PMID 14699072]; urethane [PMID 28818685]; valproic acid [PMID 23179753, 25979313, 27188386, 29154799]; vorinostat [PMID 27188386].